# BCR-ABL1(fusion kinase)-CBL complex

Organism: Homo sapiens
Source: CORUM
Cell line: K-562 cell line, HEK293T cells
Purification: coimmunoprecipitation; Identification by mass spectrometry; ha tag
Reference: PMID 23872305

There exist both wild-type and mutant forms of BCR-ABL (PMID: 14559829, 15256422). BCR-ABL1, which is the prototypic ABL1 fusion kinase in chronic myeloid leukemia (CML) and subsets of B-cell ALL (B-ALL), is only sporadically found in T-cell acute lymphoblastic leukemia (T-ALL). BCR-ABL1 activates the SRC family kinases LYN, FGR and HCK in pre-B-cells and these kinases are required for B-ALL induction by BCR-ABL1 in a mouse model. BCR-ABL1 is sensitive to ABL1 kinase inhibitors, and ABL1 inhibitors inhibit the proliferation of leukemic cells expressing these kinases, rendering ABL1 kinase inhibitors attractive therapy for NUP214-ABL1-positive T-ALL. BCR-ABL1 is localized strictly to the cytoplasm. Core interaction partners were identified for BCR-ABL1 (GRB2, SHC1, CRK-I, CBL, p85, STS-1, and SHIP-2) (PMID: 23872305). At the time of annotation no unambiguous Uniprot ID could be found for the BCR-ABL1 fusion kinase. Both Uniprot IDs, ABL1 and BCR, were therefore used for annotation of the complexes.

Subunits (3):
- ABL1 (ABL proto-oncogene 1, non-receptor tyrosine kinase): Tyrosine-protein kinase ABL1
- BCR (BCR activator of RhoGEF and GTPase): Breakpoint cluster region protein
- CBL (Cbl proto-oncogene): E3 ubiquitin-protein ligase CBL

Functions: protein tyrosine kinase activity; cytoplasm; T cell proliferation; protein tyrosine kinase binding
Disease: BCR-ABL1 is involved in chronic myeloid leukemia (CML) (PMID: 23872305).
Drugs: The multi-kinase inhibitors dasatinib and bosutinib inhibit both ABL and SRC kinases and are used for the treatment of imatinib-resistant and -sensitive BCR-ABL-positive malignancies (PMID: 23872305). BCR-ABL kinase domain inhibition can be used to treat chronic myeloid leukemia. The inhibitors such as imatinib, dasatinib and nilotinib are effective drugs but are resistant to some BCR-ABL mutations. The pan-BCR-ABL kinase inhibitor ponatinib exhibits potent activity against native, T315I, and all other clinically relevant mutants, and showed better inhibition than the previously known inhibitors (PMID: 24236021).
